MNXR110757: arachidonate: oxygen 11-oxidoreductase

Reaction: 11R-hydroperoxy-(5Z,8Z,12E,14Z)-eicosatetraenoate (MNXM1094912) = (5Z,8Z,11Z,14Z)-eicosatetraenoate (MNXM1107770) + O2 (MNXM735438)
Mass and charge balanced.
EC numbers: 1.13.11.-

The same reaction in each source database:
- KEGG R07047 (arachidonate: oxygen 11-oxidoreductase): Arachidonate + Oxygen <=> 11(R)-HPETE
- Rhea 42280: (5Z,8Z,11Z,14Z)-eicosatetraenoate + O2 = 11R-hydroperoxy-(5Z,8Z,12E,14Z)-eicosatetraenoate
- Rhea 63308: (5Z,8Z,11Z,14Z)-eicosatetraenoate + O2 = 11-hydroperoxy-(5Z,8Z,12E,14Z)-eicosatetraenoate
- ModelSEED rxn04853 (Arachidonate: oxygen 11-oxidoreductase; R07047): O2 + Arachidonate = 11(R)-HPETE
- VMH HMR_1064: O2 + arachidonate => (5Z,8Z,12E,14Z)-(11R)-Hydroperoxyeicosa-5,8,12,14-Tetraenoic Acid (11(R)-HPETE)
